Participants:
- (1R,2R,3R)-prephytoene diphosphate [(1R,2R,3R)-prephytoene diphosphate(3−)]: CHEBI:58011; formula C40H65O7P2, charge -3; SMILES CC(C)=CCC/C(C)=C/CC/C(C)=C/CC/C(C)=C/[C@@H]1[C@@H](COP(=O)([O-])OP(=O)([O-])[O-])[C@]1(C)CC/C=C(\C)CC/C=C(\C)CCC=C(C)C
- 15-cis-phytoene: CHEBI:27787; formula C40H64, charge 0; SMILES CC(C)=CCC/C(C)=C/CC/C(C)=C/CC/C(C)=C/C=C\C=C(/C)CC/C=C(\C)CC/C=C(\C)CCC=C(C)C
- diphosphate [diphosphate(3−)]: CHEBI:33019; formula HO7P2, charge -3; SMILES O=P([O-])([O-])OP(=O)([O-])O
Reaction SMILES (left to right): CC(C)=CCC/C(C)=C/CC/C(C)=C/CC/C(C)=C/[C@@H]1[C@@H](COP(=O)([O-])OP(=O)([O-])[O-])[C@]1(C)CC/C=C(\C)CC/C=C(\C)CCC=C(C)C>>CC(C)=CCC/C(C)=C/CC/C(C)=C/CC/C(C)=C/C=C\C=C(/C)CC/C=C(\C)CC/C=C(\C)CCC=C(C)C.O=P([O-])([O-])OP(=O)([O-])O
Status: approved, chemically balanced.

Enzymes curated in Swiss-Prot (40 proteins, 35 organisms):
- Arabidopsis thaliana (Mouse-ear cress): PSY1, Phytoene synthase 1, chloroplastic (P37271; physiological direction left-to-right; experimental; PMID:25675505)
- Blakeslea trispora (Choanephora trispora): carRA, Bifunctional lycopene cyclase/phytoene synthase (Q67GH9; physiological direction left-to-right; experimental; PMID:15345447)
- Capsicum annuum (Capsicum pepper): PSY1, Bifunctional 15-cis-phytoene synthase, chromoplastic (P37272; physiological direction left-to-right; experimental; PMID:16578835)
- Enterobacter agglomerans (Erwinia herbicola) (Pantoea agglomerans): crtB, 15-cis-phytoene synthase (D5KXJ0; physiological direction left-to-right; experimental; PMID:12641468)
- Fusarium fujikuroi (Bakanae and foot rot disease fungus) (Gibberella fujikuroi): carRA, Bifunctional lycopene cyclase/phytoene synthase (Q8X0Z1; physiological direction left-to-right; experimental; PMID:12172798)
- Gibberella fujikuroi (strain CBS 195.34 / IMI 58289 / NRRL A-6831) (Bakanae and foot rot disease fungus) (Fusarium fujikuroi): carRA, Bifunctional lycopene cyclase/phytoene synthase (S0EQ07; physiological direction left-to-right; experimental; PMID:12172798)
- Mucor circinelloides f. lusitanicus (Mucor racemosus var. lusitanicus): CARRP, Bifunctional lycopene cyclase/phytoene synthase (Q9UUQ6; physiological direction left-to-right; experimental; PMID:10951210)
- Neurospora crassa (strain ATCC 24698 / 74-OR23-1A / CBS 708.71 / DSM 1257 / FGSC 987): al-2, Bifunctional lycopene cyclase/phytoene synthase (P37295; physiological direction left-to-right; experimental; PMID:11862485, PMID:16928467)
- Oryza sativa subsp. japonica (Rice): PSY3, Phytoene synthase 3, chloroplastic (B6UV92; physiological direction left-to-right; experimental; PMID:18326788); PSY2, Phytoene synthase 2, chloroplastic (Q2QLV9; physiological direction left-to-right; experimental; PMID:15247400); PSY1, Phytoene synthase 1, chloroplastic (Q5Z5B7; physiological direction left-to-right; experimental; PMID:15793573)
- Pantoea ananas (Erwinia uredovora): crtB, 15-cis-phytoene synthase (P21683; physiological direction left-to-right; experimental; PMID:9593819)
- Paracoccus sp. (strain N81106 / MBIC 01143) (Agrobacterium aurantiacum): crtB, 15-cis-phytoene synthase (P54975; physiological direction left-to-right; experimental; PMID:7592436)
- Phaffia rhodozyma (Yeast) (Xanthophyllomyces dendrorhous): crtYB, Bifunctional lycopene cyclase/phytoene synthase (Q7Z859; physiological direction left-to-right; experimental; PMID:10589832)
- Phycomyces blakesleeanus (strain ATCC 8743b / DSM 1359 / FGSC 10004 / NBRC 33097 / NRRL 1555): carRA, Bifunctional lycopene cyclase/phytoene synthase (Q9P854; physiological direction left-to-right; experimental; PMID:11172012)
- Synechococcus elongatus (strain ATCC 33912 / PCC 7942 / FACHB-805) (Anacystis nidulans R2): crtB, 15-cis-phytoene synthase (P37269; physiological direction left-to-right; experimental; PMID:1537409)
- Synechocystis sp. (strain ATCC 27184 / PCC 6803 / Kazusa): crtB, 15-cis-phytoene synthase (P37294; physiological direction left-to-right; experimental; PMID:8018713)
- Zea mays (Maize): PSY3, Phytoene synthase 3, chloroplastic (B0KZ40; physiological direction left-to-right; experimental; PMID:18162592); PSY1, Phytoene synthase 1, chloroplastic (P49085; physiological direction left-to-right; experimental; PMID:15247400); PSY2, Phytoene synthase 2, chloroplastic (Q6EI12; physiological direction left-to-right; experimental; PMID:15247400)
- Aspergillus niger (strain ATCC MYA-4892 / CBS 513.88 / FGSC A1513): An07g00800, Bifunctional lycopene cyclase/phytoene synthase (A2QM49; physiological direction left-to-right; by similarity)
- Aspergillus oryzae (strain ATCC 42149 / RIB 40) (Yellow koji mold): AO090020000159, Bifunctional lycopene cyclase/phytoene synthase (Q2U4X9; physiological direction left-to-right; by similarity)
- Colletotrichum graminicola (strain M1.001 / M2 / FGSC 10212) (Maize anthracnose fungus) (Glomerella graminicola): GLRG_02475, Bifunctional lycopene cyclase/phytoene synthase (E3Q717; physiological direction left-to-right; by similarity)
- Cucumis melo (Muskmelon): PSY, Phytoene synthase, chloroplastic (P49293; physiological direction left-to-right; by similarity)
- Daucus carota (Wild carrot): PSY, Phytoene synthase, chloroplastic (Q9SSU8; physiological direction left-to-right; by similarity)
- Leptosphaeria maculans (strain JN3 / isolate v23.1.3 / race Av1-4-5-6-7-8) (Blackleg fungus) (Phoma lingam): Lema_P114090.1, Bifunctional lycopene cyclase/phytoene synthase (E4ZUB5; physiological direction left-to-right; by similarity)
- Limnospira platensis (Arthrospira platensis): crtB, Phytoene synthase (O07333; physiological direction left-to-right; by similarity)
- Mycosarcoma maydis (Corn smut fungus) (Ustilago maydis): UMAG_06287, Bifunctional lycopene cyclase/phytoene synthase (Q4P0S6; physiological direction left-to-right; by similarity)
- Nannizzia gypsea (strain ATCC MYA-4604 / CBS 118893) (Arthroderma gypseum): MGYG_02096, Bifunctional lycopene cyclase/phytoene synthase (E4UPP6; physiological direction left-to-right; by similarity)
- Narcissus pseudonarcissus (Daffodil): PSY, Phytoene synthase, chloroplastic (P53797; physiological direction left-to-right; by similarity)
- Oncidium hybrid cultivar (Orchid): PSY, Phytoene synthase, chloroplastic (Q52QW5; physiological direction left-to-right; by similarity)
- Parastagonospora nodorum (strain SN15 / ATCC MYA-4574 / FGSC 10173) (Glume blotch fungus) (Phaeosphaeria nodorum): SNOG_00339, Bifunctional lycopene cyclase/phytoene synthase (Q0V6M5; physiological direction left-to-right; by similarity)
- Podospora anserina (strain S / ATCC MYA-4624 / DSM 980 / FGSC 10383) (Pleurage anserina): Pa_1_15240, Bifunctional lycopene cyclase/phytoene synthase (B2ATB0; physiological direction left-to-right; by similarity)
- Pyrenophora tritici-repentis (strain Pt-1C-BFP) (Wheat tan spot fungus) (Drechslera tritici-repentis): PTRG_07366, Bifunctional lycopene cyclase/phytoene synthase (B2WAQ3; physiological direction left-to-right; by similarity)
- Solanum lycopersicum (Tomato) (Lycopersicon esculentum): PSY1, Phytoene synthase 1, chloroplastic (P08196; physiological direction left-to-right; by similarity); PSY2, Phytoene synthase 2, chloroplastic (P37273; physiological direction left-to-right; by similarity)
- Sordaria macrospora (strain ATCC MYA-333 / DSM 997 / K(L3346) / K-hell): SMAC_01277, Bifunctional lycopene cyclase/phytoene synthase (D1Z4K7; physiological direction left-to-right; by similarity)
- Sporisorium reilianum (strain SRZ2) (Maize head smut fungus): sr13176, Bifunctional lycopene cyclase/phytoene synthase (E6ZZ11; physiological direction left-to-right; by similarity)
- Streptomyces coelicolor (strain ATCC BAA-471 / A3(2) / M145): crtB/uppS3, Bifunctional protein CrtB/UppS (Q9ACU1; physiological direction left-to-right; by similarity)
- Trichophyton verrucosum (strain HKI 0517): TRV_03236, Bifunctional lycopene cyclase/phytoene synthase (D4D802; physiological direction left-to-right; by similarity)

Literature: PMID:4819767, PMID:7896759

These participants make up RHEA:34479: (1R,2R,3R)-prephytoene diphosphate = 15-cis-phytoene + diphosphate
Cross-references: MetaCyc RXNARA-8002; KEGG R04218
Comment: RHEA:34479 part of RHEA:34475
